leupeptin
Rattus norvegicus, Comparative Toxicogenomics Database, MeSH C032854

Leupeptin results in increased expression of protein:
- Tgfbr1 (PMID 27826032)

Interactions in context:
- leupeptin inhibits the reaction [Ethinyl Estradiol results in decreased expression of AQP8 protein] (PMID 17110522)
- leupeptin inhibits the reaction [2,4,5,2',4',5'-hexachlorobiphenyl results in increased degradation of CDH1 protein] (PMID 19464575)
- leupeptin inhibits the reaction [2,4,5,2',4',5'-hexachlorobiphenyl results in increased degradation of CTNNB1 protein] (PMID 19464575)

Effects on cell and tissue processes:
- [leupeptin co-treated with benzyloxycarbonylleucyl-leucyl-leucine aldehyde] inhibits the reaction [[Botulinum Toxins, Type A results in increased cellular response to molecule of bacterial origin] which results in increased degradation of Botulinum Toxins, Type A], in Embryo, Mammalian, Cerebral Cortex, Neurons, Cells, Cultured (PMID 32088326)
